Enolase (gene ENO, UniProt Q8L202, HMDBP13221); also called 2-phospho-D-glycerate hydro-lyase, 2-phosphoglycerate dehydratase

Organism: Bartonella henselae str. Houston-1
EC: 4.2.1.11
Specific function: Catalyzes the reversible conversion of 2-phosphoglycerate into phosphoenolpyruvate. It is essential for the degradation of carbohydrates via glycolysis.
Domains: Enolase_C (PF00113), Enolase_N (PF03952)

Pathways
Biosynthesis of amino acids (map01230); Biosynthesis of secondary metabolites (map01110); Carbon metabolism (map01200); glycolysis; Glycolysis / Gluconeogenesis (map00010); Methane metabolism (map00680); Microbial metabolism in diverse environments (map01120); RNA degradation (map03018)

Gene Ontology
Biological process: glycolysis
Cellular component: phosphopyruvate hydratase complex; extracellular region; cell surface
Molecular function: phosphopyruvate hydratase activity; magnesium ion binding

References
PMID 15210978, PMID 11983902